# TrpR regulon

Organism: Yersinia pestis KIM
Source: RegPrecise 3
Regulator type: Transcription factor
Regulation mode: repressor
Size: 3 genes in 3 operons
Method: comparative genomics reconstruction; positions are relative to the first gene's start codon

Regulated operons:
Operon trpE
  Site: TGAACCAGTTAACTAGTACA at -283 (score 6.2)
  trpE (y2051): Anthranilate synthase, aminase component (EC 4.1.3.27)
Operon trpR
  Site: TGTACTAGTTAAATAGTACT at -24 (score 6.1)
  trpR (y3726): Trp operon repressor
Operon mtr
  Site: TGTACCATTCAGCTAGTACA at -139 (score 5)
  mtr (y2900): Tryptophan-specific transport protein

Biological process: Tryptophan biosynthesis
Effector: Tryptophan
Regulator family: TrpR
Regulator locus tag: y3726
Regulog: TrpR - Enterobacteriales
